TUMORAL CALCINOSIS, HYPERPHOSPHATEMIC, FAMILIAL
Organism: Homo sapiens
Source: DisGeNet, disease

Members (3):
1. FGF23, GALNT3, KL